Type: protein
Organism: Homo sapiens

Targets:
[this protein] up-regulates the quantity of UDP-alpha-D-glucose(2-) (chemical) by chemical modification. PMID 15175331
[this protein] down-regulates the quantity of UDP-alpha-D-galactose(2-) (small molecule) by chemical modification. PMID 15175331

Regulator: GALE
Identifier: Q14376
Protein name: UDP-glucose 4-epimerase